Regulator: Brain-specific SWI/SNF SMARCA4 variant
Type: complex
Organism: Homo sapiens
Identifier: SIGNOR-C486
Members: ARID1A, ACTL6B, SMARCA4, ACTB, SMARCB1, SMARCC2, SMARCD2, SMARCE1

Targets:
- Brain-specific SWI/SNF SMARCA4 variant (complex) up-regulates Epigenetic_regulation (phenotype) (indirect). PMID 25195934